microRNA: hsa-miR-6743-3p
Species: Homo sapiens
Database: miRTarBase
Content: experimentally tested microRNA to target interactions; genes are those of the organism named

Weak evidence from HITS-CLIP, PMID 23313552 (1):
RPL35

Weak evidence from HITS-CLIP, PMID 23706177 (1):
TIMM8A

Weak evidence from HITS-CLIP, PMID 23824327 (3):
- ZNF398 (zinc finger protein 398)
- ZNF442 (zinc finger protein 442)
- ZNF638 (zinc finger protein 638)

Weak evidence from HITS-CLIP, PMID 24906430 (1):
PDYN

Weak evidence from PAR-CLIP, PMID 20371350 (1):
- PTBP2 (polypyrimidine tract binding protein 2)

Weak evidence from PAR-CLIP, PMID 21572407 (4):
- SMU1 (SMU1 DNA replication regulator and spliceosomal factor)
- SLC71A3P (solute carrier family 71 member 3, pseudogene)
- TAF11 (TATA-box binding protein associated factor 11)
- SSH3 (slingshot protein phosphatase 3)

Weak evidence from PAR-CLIP, PMID 22012620 (3):
- VAV3 (vav guanine nucleotide exchange factor 3)
- RAB15 (RAB15, member RAS oncogene family)
- CBY1 (chibby 1, beta catenin antagonist)

Weak evidence from PAR-CLIP, PMID 22100165 (1):
- SYT7 (synaptotagmin 7)

Weak evidence from PAR-CLIP, PMID 23446348 (1):
FOSL2

Weak evidence from PAR-CLIP, PMID 23592263 (2):
- TWIST1 (twist family bHLH transcription factor 1)
- NACC1 (nucleus accumbens associated 1)

Weak evidence from PAR-CLIP, PMID 26701625 (1):
- KMT2A (lysine methyltransferase 2A)

Weak evidence from PAR-CLIP, PMID 27292025 (3):
- PTGR2 (prostaglandin reductase 2)
- MOCS3 (molybdenum cofactor synthesis 3)
- ADD1 (adducin 1)
